A biosynthetic gene cluster
Organism: Pseudomonas sp. QS1027 (NCBI taxon 2056244)
Biosynthetic class: NRPS, Type I (release by macrolactamization)
Locus: MW331495.1, positions 25765-74085. Evidence linking the locus to the compound: Knock-out studies
Annotation: completeness complete, quality questionable.

Genes, in cluster order
mycB (QVN48190.1; 4537 aa, - strand): nonribosomal peptide synthetase. predicted role: biosynthetic; domain order Condensation_LCL - Condensation_LCL - AMP-binding - PCP - Condensation_LCL - AMP-binding - PCP - Condensation_Dual - AMP-binding - PCP - Condensation_LCL - PCP - Thioesterase
mycA (QVN48189.1; 5387 aa, - strand): nonribosomal peptide synthetase. predicted role: biosynthetic; domain order Condensation_Starter - AMP-binding - PCP - Condensation_LCL - AMP-binding - PCP - Condensation_Dual - AMP-binding - PCP - Condensation_LCL - AMP-binding - PCP - Condensation_Dual - AMP-binding - PCP
mycCl (QVN48191.1; 311 aa, - strand): chlorinase. predicted role: biosynthetic, additional; domains PhyH

References: doi:10.1021/jacs.2c11107

This cluster makes Keanumycin A, Keanumycin B, Keanumycin C (MIBiG BGC0002765).

Compounds
Keanumycin A: C49H84ClN11O19, 1165.5633 Da; SMILES [H][C@@]1(NC(=O)[C@@H](CCN)NC(=O)[C@@H](CCO)NC(=O)CNC(=O)[C@H](CCN)NC(=O)[C@@H](COC(=O)[C@]([H])(NC(=O)[C@H](NC(=O)\C(NC1=O)=C\C)[C@@H](O)C(O)=O)[C@@H](O)CCl)NC(=O)C[C@@H](O)[C@@H](O)CCCCCCCCCCCC)[C@@H](C)O; bioactivity: surfactant, antibacterial, antifungal; structure evidence: NMR
Keanumycin B: C49H84ClN11O18, 1149.5684 Da; SMILES [H][C@@]1(NC(=O)[C@@H](CCN)NC(=O)[C@@H](CCO)NC(=O)CNC(=O)[C@H](CCN)NC(=O)[C@@H](COC(=O)[C@]([H])(NC(=O)[C@H](NC(=O)\C(NC1=O)=C\C)[C@@H](O)C(O)=O)[C@@H](O)CCl)NC(=O)C[C@@H](O)CCCCCCCCCCCCC)[C@@H](C)O; structure evidence: MS/MS
Keanumycin C: C49H84ClN11O20, 1181.5583 Da; SMILES [H][C@@](NC(=O)[C@H](NC(=O)C(\NC(=O)[C@]([H])(NC(=O)[C@@H](CCN)NC(=O)[C@@H](CCO)NC(=O)CNC(=O)[C@H](CC=N)NC(=O)[C@@H](CO)NC(=O)C[C@@H](O)[C@@H](O)CCCCCCCCCCCC)[C@@H](C)O)=C\C)[C@@H](O)C(O)=O)([C@@H](O)CCl)C(O)=O; structure evidence: MS/MS